Target: FAM120AOS
Organism: Homo sapiens
Identifier: Q5T036
Protein name: Uncharacterized protein FAM120AOS

Regulation collected from pathway and interaction resources:
FOXP3 (Forkhead box protein P3) regulates transcription of FAM120AOS [HTRIdb; PMID 20554955]

Intercellular roles and location: intracellular